Causal activity model. Organism: Saccharomyces cerevisiae S288C.

1. activity of Q0032 [no data found: GO_REF:0000015]
   occurs in: cellular_component [GO_REF:0000015]
   part of: biological_process [GO_REF:0000015]

Gene products: Q0032

Model: enabled by Q0032 Scer